MNXR187786: reaction in the MetaNetX namespace

Reaction: Reduced flavin (MNXM728242) + O2 (MNXM735438) + N-hydroxy-L-hexahomomethionine (MNXM736765) = Flavin (MNXM729101) + N,N-dihydroxy-L-hexahomomethionine (MNXM736678) + H2O (WATER)
Not balanced or not checked.
Compounds:
- Reduced flavin (MNXM728242; seedM:cpd21035), C12H11N4O2*, charge 0, SMILES [*]N1C2=CC(C)=C(C)C=C2NC2C(=O)NC(=O)N=C21
- O2 (MNXM735438; chebi:15379), O2, charge 0, SMILES O=O
- N-hydroxy-L-hexahomomethionine (MNXM736765; chebi:134672), C11H22NO3S, charge -1, SMILES CSCCCCCCCC[C@H](NO)C(=O)[O-]
- Flavin (MNXM729101; seedM:cpd11630), C12H9N4O2*, charge 0, SMILES [*]N1C2=CC(C)=C(C)C=C2N=C2C(=O)NC(=O)N=C21
- N,N-dihydroxy-L-hexahomomethionine (MNXM736678; chebi:134673), C11H22NO4S, charge -1, SMILES CSCCCCCCCC[C@@H](C(=O)[O-])N(O)O
- H2O (WATER; mnx:WATER), H2O, charge 0, SMILES [H]O[H]

The same reaction in each source database:
- ModelSEED rxn48054: O2 + Reduced flavin + N-hydroxyhexahomomethioniate = H2O + H+ + Flavin + N,N-dihydroxyhexahomomethioniate
